LexA regulon
Macrococcus caseolyticus JCSC5402, RegPrecise 3

Biological process: SOS response
Effector: DNA damage
Regulator family: LexA
Regulator locus tag: MCCL_0995
Regulog: LexA - Staphylococcaceae
Regulator type: Transcription factor
Regulation mode: repressor
Size: 8 genes in 6 operons
Method: comparative genomics reconstruction; positions are relative to the first gene's start codon

Regulated operons:
Operon parE-parC
  Site: TTTCGAACGTATGTTTGTAG at -31 (score 5.2)
  parE (MCCL_1011): DNA topoisomerase IV subunit B
  parC (MCCL_1012): DNA topoisomerase IV subunit A
Operon lexA
  Sites: CCTAGAACATTTGTTTGTAT at -135 (score 4.9); ATACGAACAAATGTTTGTTA at -77 (score 5.7)
  lexA (MCCL_0995): SOS regulatory LexA protein
Operon recA
  Site: ATACAAACAGACGTTCGCAT at -132 (score 5.2)
  recA (MCCL_0875): recombinase A
Operon MCCL_1665
  Site: AACAGAACGTACGTTCGTAT at -34 (score 5.4)
  MCCL_1665: SPBc2 prophage-derived uncharacterized protein
Operon uvrX
  Sites: ATAAGAACATACGTTCTATT at -38 (score 5.4); AATAGAACGTATGTTCTGGT at -10 (score 4.9)
  uvrX (MCCL_1033): Putative UV-damage repair protein
Operon uvrB-uvrA
  Site: TTACGAACAAATGTTTGTAC at -67 (score 5.3)
  uvrB (MCCL_0509): excinuclease ABC subunit B
  uvrA (MCCL_0510): exinuclease ABC subunit A
